Endoplasmic Reticulum Stress Stimulates p53 Expression through NFKB Activation
Endoplasmic Reticulum Stress Stimulates p53 Expression through NF-κB Activation. Wan-Chi Lin, et al. PLoS One. 2012;7(7):e39120. PMC3408479, Figure 8

Accumulation of unfolded or misfolded proteins in the endoplasmic reticulum induces activation of multiple signaling pathways. Many studies have indicated that activation of IRE1, ATF6, and PERK represents the standard UPR pathways and turns on the expression of many downstream genes such as GRP78. ER stress induced caspase-12/caspase-9/caspase-3, PERK/ATF-4/CHOP, IRE1/Ask1/JNK, and PERK/eIF2α/NF-κB signaling pathways and then those pathways may alter cellular homeostasis by regulating multiple genes, resulting in regulation of cell death or survival. This pathway (indicated by heavy arrows) is demonstrated in this report. We demonstrated that induction of p53 expression is mediated by NF-κB during ER stress.

Text mining of the figure suggests these Homo sapiens genes: ATF4, EIF2A, TRAF2, ATF6
